hyaluronoglucosaminidase
KEGG ortholog K01197
Symbol: hya
EC: 3.2.1.35

Reactions catalysed
* G13043 + H2O <=> DWA-2 + N-Acetylgalactosamine (R07824)
* G12336 + H2O <=> DWA-2 + N-Acetylgalactosamine 4-sulfate (R07825)
* Hyaluronic acid + H2O <=> Hyaluronic acid + G00526 (R10905)

Pathways
* Glycosaminoglycan degradation (map00531)
* Metabolic pathways (map01100)
* Lysosome (map04142)

Modules
* Dermatan sulfate degradation (M00076)
* Chondroitin sulfate degradation (M00077)

Diseases
* Mucopolysaccharidosis type IX (H00133)
* Mucopolysaccharidosis (H00421)
* Muggenthaler-Chowdhury-Chioza syndrome (H02851)

Functional classification
* KEGG Orthology (KO) > Brite Hierarchies > Protein families: signaling and cellular processes > Bacterial toxins
* KEGG Orthology (KO) > Brite Hierarchies > Protein families: signaling and cellular processes > Glycosaminoglycan binding proteins
* KEGG Orthology (KO) > Brite Hierarchies > Protein families: signaling and cellular processes > Glycosylphosphatidylinositol (GPI)-anchored proteins
* Enzymes > 3. Hydrolases > 3.2  Glycosylases > 3.2.1  Glycosidases, i.e. enzymes that hydrolyse O- and S-glycosyl compounds > 3.2.1.35  hyaluronoglucosaminidase
* Bacterial toxins > Toxins that damage the extracellular matrix > Hyaluronidases/Collagenases
* Glycosaminoglycan binding proteins > Heparan sulfate / Heparin > Enzymes
* Glycosylphosphatidylinositol (GPI)-anchored proteins > Enzymes

Genes in model organisms
* Homo sapiens (human): HYAL4, HYAL1, SPAM1, HYAL3, HYAL2
* Mus musculus (house mouse): Hyal3, Hyal1, Hyal2, Spam1, Hyal6, Hyal5, Hyal4
* Caenorhabditis elegans (nematode): chhy-1
* Rattus norvegicus (rat): Spam1, Hyal3, Hyal1, Hyal4, Hyal6, Hyal5, Hyal2
* Danio rerio (zebrafish): hyal3, hyal4, hyal2b, si:dkey-72l14.3, hyal2a, hyal1, hyal6, spam1

Cross-references
* GO: 0004415
* CAZy: GH56

References
* Lepperdinger G et al. HYAL2, a human gene expressed in many cells, encodes a lysosomal hyaluronidase with a novel type of specificity. J Biol Chem 273:22466-70 (1998) PMID:9712871
* Lokeshwar VB et al. Regulation of hyaluronidase activity by alternative mRNA splicing. J Biol Chem 277:33654-63 (2002) doi:10.1074/jbc.M203821200
* Kaneiwa T et al. Identification of human hyaluronidase-4 as a novel chondroitin sulfate hydrolase that preferentially cleaves the galactosaminidic linkage in the trisulfated tetrasaccharide sequence. Glycobiology 20:300-9 (2010) doi:10.1093/glycob/cwp174
* Gmachl M et al. The human sperm protein PH-20 has hyaluronidase activity. FEBS Lett 336:545-8 (1993) PMID:8282124
